Pathway figure: Adaptive immune cell regulation by host- and microbiota-derived aromatic amino acid metabolites
Paper: Integrating host-microbiota metabolic networks: how aromatic amino acids shape immune homeostasis and affect disease progression. Yanan Zhang, et al. Cell Mol Immunol. 2026 Jun 1;23(7). PMC13315882, F3
Candidate Homo sapiens genes, from OCR of the figure and alias matching: CD4, AHR, TLR4, HTR7, FOXP3, GPR35, TAAR1, TCF7, GAPDH, HTR1A

Caption: Adaptive immune cell regulation by host- and microbiota-derived aromatic amino acid metabolites. AAA metabolites orchestrate adaptive immunity through receptor dependent, transcriptional, and metabolic mechanisms. In CD4+ T cells, indole, IPA, IPyA, and kynurenine affect the Treg-Th17 balance, with ligand-specific AHR signaling further skewing lineage commitment toward either Th17 or Foxp3+ regulatory T cells. Serotonin modulates proliferation and cytokine production via HTR1A, HTR2, and HTR7, whereas 3-HAA induces apoptosis by inhibiting NF-κB, and kynurenic acid suppresses Th17 differentiation through GPR35. In CD8+ T cells, IPA promotes H3K27 acetylation at the Tcf7 super-enhancer, increasing TCF-1 expression and sustaining stem-like, antitumor CD8+ T-cell states, whereas 5-hydroxytryptophan drives AHR-dependent exhaustion. Serotonin also enhances CD8+ T-cell activation via TGM2-mediated serotoninylation of GAPDH, which increases glycolysis and IFN-γ production. In B cells, IAA cooperates with LPS to activate TLR4-NF-κB and PXR signaling, driving IL-35-producing regulatory B cells; phenethylamine signals through TAAR1-Gs-cAMP to promote antibody class switching and IgE expression; and serotonin enhances B-cell proliferation via HTR1A. Collectively, these pathways position AAA metabolites as central integrators of microbiota–host communication in adaptive immunity. AAA aromatic amino acid, AHR aryl hydrocarbon receptor, GAPDH glyceraldehyde-3-phosphate dehydrogenase, HTR 5-hydroxytryptamine receptor, IAA indole-3-acetic acid, IFN-γ interferon-γ, IPA indole-3-propionic acid, IPyA indole-3-pyruvate, LPS lipopolysaccharide, 3-HAA 3-hydroxyanthranilic acid, PXR pregnane X receptor, TCF-1 T-cell factor-1, TGM2 transglutaminase 2, TLR4 Toll-like receptor 4
